Regulon: HMO1 regulon
Species: Saccharomyces cerevisiae S288c
Database: YEASTRACT+
Systematic name: YDR174W
Product: Hmo1p
Targets: 3 genes: 3 with DNA binding evidence, 0 with expression evidence, 0 with both
Sign: positive means that the factor raises the gene's expression

Chip-on-chip (direct evidence; Kasahara 2007, PMID 17646381). Strain S288c. Condition: YPD. Genes bound (1):
HMO1

Chip-on-chip (direct evidence; Lavoie 2010, PMID 20231876). Strain S288c. Condition: YPD. Genes bound (1):
HMO1

ChIP (direct evidence; Knight 2014, PMID 25085421). Strain S288c. Condition: YPD. Genes bound (2):
RPS11A, RPL30
